Relations of Homo sapiens ARPC1A in Comparative Toxicogenomics Database, through Pathway Commons
This database curates links between chemicals and genes. Its gene-to-gene pairs are inferred by rule, often only because both genes are linked to the same chemical, so the cited papers may not show a direct effect.

ARPC1A has its expression controlled by FGF2 [PMID 37664457].
ARPC1A has its state changed by OGA.
ARPC1A is affected by 2,4,6-tribromophenol [PMID 31675489]; 4,4'-sulfonyldiphenol [PMID 34186270]; CGP 52608 [PMID 28238834]; N(alpha)-methyl-L-tryptophan [PMID 31054353]; Selenium [PMID 19244175]; Vitamin E [PMID 19244175]; all-trans-retinoic acid [PMID 33167477]; aristolochic acid A [PMID 33212167]; benzene [PMID 19162166]; bisphenol A [PMID 31601247, 31675489, 37567409]; chloropicrin [PMID 26352163]; cisplatin [PMID 25450742]; copper(II) sulfate [PMID 19549813]; cyclosporin A [PMID 25562108]; enzyme inhibitor [PMID 23301498]; fulvestrant [PMID 31601247]; ivermectin [PMID 32959892]; lead(0) [PMID 28903495]; ozone [PMID 35430440]; paracetamol [PMID 22230336]; tert-butyl hydroperoxide [PMID 15336504]; valproic acid [PMID 29154799].
ARPC1A is in a complex with RORA.